MNXR106101: Resistance-Nodulation-Cell Division (RND)

Reaction: hydrogencarbonate [side 1] + 2,4-dinitrophenyl-S-glutathione [side 1] + (4Z,15Z)-bilirubin IXalpha [side 2] = hydrogencarbonate [side 2] + 2,4-dinitrophenyl-S-glutathione [side 2] + (4Z,15Z)-bilirubin IXalpha [side 1]
Mass and charge balanced. Transport between compartments.
Compounds:
- hydrogencarbonate (MNXM1094693; chebi:17544), CHO3, charge -1, SMILES [H]OC(=O)[O-]
- 2,4-dinitrophenyl-S-glutathione (MNXM1101886; chebi:133977), C16H18N5O10S, charge -1, SMILES [NH3+][C@@H](CCC(=O)N[C@@H](CSC1=C([N+](=O)[O-])C=C([N+](=O)[O-])C=C1)C(=O)NCC(=O)[O-])C(=O)[O-]
- (4Z,15Z)-bilirubin IXalpha (MNXM1371811; chebi:57977), C33H34N4O6, charge -2, SMILES C=CC1=C(C)/C(=C/C2=C(C)C(CCC(=O)[O-])=C(CC3=C(CCC(=O)[O-])C(C)=C(/C=C4\NC(=O)C(C)=C4C=C)N3)N2)NC1=O
EC numbers: 2.A.60.1.14

The same reaction in each source database:
- BiGG r2204 (Resistance-Nodulation-Cell Division (RND)): Bicarbonate [extracellular] + Bilirubin cytosol [cytosol] + S-glutathionyl-2-4-dinitrobenzene [extracellular] = Bicarbonate [cytosol] + Bilirubin cytosol [extracellular] + S-glutathionyl-2-4-dinitrobenzene [cytosol]
- VMH r2204: Bicarbonate [cytosol] + bilirubin(2-) [extracellular] + 1-(S-Glutathionyl)-2,4-Dinitrobenzene [cytosol] => Bicarbonate [extracellular] + bilirubin(2-) [cytosol] + 1-(S-Glutathionyl)-2,4-Dinitrobenzene [extracellular]
